# phosphoribosylaminoimidazolecarboxamide formyltransferase
EC 2.1.2.3
Class: Transferases > Transferring one-carbon groups > Hydroxymethyl-, formyl- and related transferases
Systematic name: 10-formyltetrahydrofolate:5'-phosphoribosyl-5-amino-4-imidazole-carboxamide N-formyltransferase
Also called: 5-amino-4-imidazolecarboxamide ribonucleotide transformylase; AICAR transformylase; 10-formyltetrahydrofolate:5'-phosphoribosyl-5-amino-4-imidazolecarboxamide formyltransferase; 5'-phosphoribosyl-5-amino-4-imidazolecarboxamide formyltransferase; 5-amino-1-ribosyl-4-imidazolecarboxamide 5'-phosphate transformylase; 5-amino-4-imidazolecarboxamide ribotide transformylase; AICAR formyltransferase; aminoimidazolecarboxamide ribonucleotide transformylase

## Reaction
  10-formyltetrahydrofolate + 5-amino-1-(5-phospho-D-ribosyl)imidazole-4-carboxamide = tetrahydrofolate + 5-formamido-1-(5-phospho-D-ribosyl)imidazole-4-carboxamide

## Reactions in KEGG
  10-Formyltetrahydrofolate + 1-(5'-Phosphoribosyl)-5-amino-4-imidazolecarboxamide <=> Tetrahydrofolate + 1-(5'-Phosphoribosyl)-5-formamido-4-imidazolecarboxamide (R04560)

## Substrates
  10-formyltetrahydrofolate; 5-amino-1-(5-phospho-D-ribosyl)imidazole-4-carboxamide

## Products
  tetrahydrofolate; 5-formamido-1-(5-phospho-D-ribosyl)imidazole-4-carboxamide

## Pathways
  Purine metabolism (map00230)
  One carbon pool by folate (map00670)
  Metabolic pathways (map01100)
  Biosynthesis of secondary metabolites (map01110)

## Orthologs
  phosphoribosylglycinamide/phosphoribosylaminoimidazolecarboxamide formyltransferase (purNH, K01492)
  phosphoribosylaminoimidazolecarboxamide formyltransferase / IMP cyclohydrolase (purH, K00602): human ATIC; budding yeast ADE16, ADE17; Arabidopsis AT2G35040; E. coli purH

## History
  EC 2.1.2.3 created 1961, modified 2000

## References
  HARTMAN SC and BUCHANAN JM. Biosynthesis of the purines. XXVI. The identification of the formyl donors of the transformylation reactions. J Biol Chem 234:1812-6 (1959) PMID:13672969
